Indomethacin
Electrophorus electricus, Comparative Toxicogenomics Database, MeSH D007213

Interactions in context:
- [Indomethacin binds to Neostigmine analog] which results in decreased activity of ACHE protein (PMID 21319177)
- [Indomethacin binds to Pyridostigmine Bromide analog] which results in decreased activity of ACHE protein (PMID 21319177)
